Gm4952 (MGI:MGI:3643569)
Organism: Mus musculus
Type: Gene Ontology causal activity model

Other statements:
- Gm4952 (located in mitochondrion) [high throughput direct assay: PMID 18614015]